The NLRP1 inflammasome

Organism: Homo sapiens
Source: Reactome R-HSA-844455

Part of: Inflammasomes

NLRP1 is activated by MDP (Faustin et al. 2007). The NLRP1 inflammasome was the first to be characterized. It was described as a complex containing NALP1, ASC, caspase-1 and caspase-5 (Martinon et al. 2002). Unlike NLRP3, NLRP1 has a C-terminal extension containing a CARD domain, which has been reported to interact directly with procaspase-1, obviating a requirement for ASC (Faustin et al. 2007), though ASC was found to augment the interaction. Mouse NLRP1 has no PYD domain and would therefore not be expected to interact directly with procaspase-1. Like the NLRP3 inflammasome, K+ efflux appears to be essential for caspase-1 activation (Wickliffe et al. 2008). Ribonucleoside triphosphates (NTPs) are required for NALP1-mediated caspase-1 activation with ATP being the most efficient, Mg2+ was also required (Faustin et al. 2007). The human NLRP1 gene has 3 paralogues in mouse that are highly polymorphic. Differences between mouse strains underlie susceptibility to anthrax lethal toxin (Boyden & Dietrich 2006).
Evidence (PubMed): 16429160, 12191486, 17850338, 17349957

Steps, following the curated links (steps without a link are placed after those that make their inputs):

Reaction 1: NLRP1 senses MDP
In vitro studies using purified NLRP1 and caspase-1 suggest that MDP induces a conformational change in NLRP1 that allows it to bind nucleotides and oligomerize, creating a binding platform for caspase-1 (Faustin et al. 2008). There is no direct evidence that NLRP1 binds MDP so the mechanism that stimulates NLRP1 is unclear.
Reaction: MDP + NLRP1 -> MDP:NLRP1
Compartment: cytosol
Where:
  MDP = muramyl dipeptide
  MDP:NLRP1 = complex of MDP, NLRP1
Evidence (PubMed): 17349957
Followed by: step 2

Reaction 2: MDP:NLRP1 binds ATP
MDP may induce a conformational change in NLRP1 which enables ATP binding, required for NLRP1 oligomerization (Faustin et al. 2007).
Reaction: MDP:NLRP1 + ATP -> MDP:NLRP1:ATP
Compartment: cytosol
Where:
  MDP:NLRP1:ATP = complex of MDP:NLRP1, ATP
Evidence (PubMed): 17349957
Followed by: step 3

Reaction 3: NLRP1 oligomerizes
NLRP1 in the presence of Mg2+ was seen to have altered electrophoretic mobility when MDP was added. This was interpreted as evidence of NLRP1 oligomerization. The extent of oligomerization is unknown.
Reaction: MDP:NLRP1:ATP -> MDP:NLRP1:ATP oligomer
Compartment: cytosol
Evidence (PubMed): 17349957

Reaction 4: Bcl-2 and Bcl-XL bind NLRP1
The anti-apoptotic proteins Bcl-2 and Bcl-XL (but not Mcl-1, Bcl-W, Bfl-1 or Bcl-B) bind to NLRP1, preventing MDP-induced activation.
Reaction: NLRP1 [cytosol] + Bcl-2/Bcl-X(L) [mitochondrial outer membrane] -> Bcl-2/Bcl-X(L):NLRP1 [mitochondrial outer membrane]
Where:
  Bcl-2/Bcl-X(L) = any of BCL2, BCL2L1
  Bcl-2/Bcl-X(L):NLRP1 = complex of NLRP1, Bcl-2/Bcl-X(L)
Evidence (PubMed): 17418785

Genes (3): BCL2, BCL2L1, NLRP1